Curated chemical-gene interactions, Comparative Toxicogenomics Database
Organism: Anura

Effects on cell and tissue processes:
- the compound results in decreased chemical synaptic transmission, in Ganglia, Sympathetic (PMID 6122334)
- Nalorphine inhibits the reaction [the compound results in decreased chemical synaptic transmission], in Ganglia, Sympathetic (PMID 6122334)
- Naloxone inhibits the reaction [the compound results in decreased chemical synaptic transmission], in Ganglia, Sympathetic (PMID 6122334)

Compound: azidomorphine (MeSH C006659)
